Pathway: protein lipoylation via endogenous pathway
Organism: Saccharolobus solfataricus (strain ATCC 35092 / DSM 1617 / JCM 11322 / P2) (Sulfolobus solfataricus)

Class: Protein modification

Sub-pathway: protein N(6)-(lipoyl)lysine from octanoyl-[acyl-carrier-protein]
Step 2 of 2: Lipoyl synthase, gene lipA (SSO3158), UniProt Q97U63, EC 2.8.1.8
  [[Fe-S] cluster scaffold protein carrying a second [4Fe-4S](2+) cluster] + N(6)-octanoyl-L-lysyl-[protein] + 2 oxidized [2Fe-2S]-[ferredoxin] + 2 S-adenosyl-L-methionine + 4 H(+) = [[Fe-S] cluster scaffold protein] + N(6)-[(R)-dihydrolipoyl]-L-lysyl-[protein] + 4 Fe(3+) + 2 hydrogen sulfide + 2 5'-deoxyadenosine + 2 L-methionine + 2 reduced [2Fe-2S]-[ferredoxin] [RHEA:16585] PMID:16500612
  Cofactors: [4Fe-4S] cluster
  Location: Cytoplasm
  Function: Catalyzes the radical-mediated insertion of two sulfur atoms into the C-6 and C-8 positions of the octanoyl moiety bound to the lipoyl domains of lipoate-dependent enzymes, thereby converting the octanoylated domains into lipoylated derivatives.
  Evidence for the pathway: by sequence model
